Cysteine and methionine metabolism and Glycine, serine and threonine metabolism and Lysine biosynthesis in Kluyveromyces lactis NRRL Y-1140
Subsystem of OptFlux repository model iOD907, a genome-scale metabolic model of Kluyveromyces lactis NRRL Y-1140. It holds 4 reactions and 3 genes.

1. R01773 C3 (L-Homoserine+NAD+<=>L-Aspartate4-semialdehyde+NADH+H+), EC 1.1.1.3
   C00263 L-Homoserine + C00003 NAD+ ⇌ C00004 NADH + C00080 H+ + C00441_L-Aspartate 4-semialdehyde_C4H7NO3  (cytoplasmic)
   Genes: HOM6_KLULA_KLLA0B03872g

2. R01775 C3 (L-Homoserine+NADP+<=>L-Aspartate4-semialdehyde+NADPH+H+), EC 1.1.1.3
   C00263 L-Homoserine + C00006 NADP+ ⇌ C00005 NADPH + C00080 H+ + C00441_L-Aspartate 4-semialdehyde_C4H7NO3  (cytoplasmic)
   Genes: HOM6_KLULA_KLLA0B03872g

3. R02291 C3 (4-Phospho-L-aspartate+NADPH+H+=>L-Aspartate4-semialdehyde+Orthophosphate+NADP+), EC 1.2.1.11
   C00005 NADPH + C03082 4-Phospho-L-aspartate + C00080 H+ → C00009 Orthophosphate + C00006 NADP+ + C00441_L-Aspartate 4-semialdehyde_C4H7NO3  (cytoplasmic)
   Genes: HOM2_KLULA_KLLA0D16731g

4. R00480 C3 (ATP+L-Aspartate=>ADP+4-Phospho-L-aspartate), EC 2.7.2.4
   C00002 ATP + C00049 L-Aspartate → C03082 4-Phospho-L-aspartate + C00008 ADP  (cytoplasmic)
   Genes: HOM3_KLULA_KLLA0F27599g